Caption: A continuation of , showing rankings for pathways 21 to 30 by RetroBioCat using a maximum of 4 steps and either the default scoring weights, or default weights but with the weight for number of steps with literature precedent set to zero, are shown. Pathways are marked as identified even where RetroBioCat suggests additional steps. * indicates pathways where the data from the relevant paper has not been added to the database of literature precedent reactions in RetroBioCat. TDL: thiamine-dependent lyase, ADH: alcohol dehydrogenase, PAL: phenylalanine ammonia lyase, CAR: carboxylic acid reductase, ERED: ene reductase, IRED: imine reductase, AmOx: amine oxidase, P450: cytochrome P450, ATP: Adenosine triphosphate, NADP: Nicotinamide adenine dinucleotide phosphate.
Paper: RetroBioCat as a computer-aided synthesis planning tool for biocatalytic reactions and cascades. William Finnigan, et al. Nat Catal. ;4(2):98-104. PMC7116764, F3
Pathway figure: Rankings for pathways 21 to 30 of the test-set for Pathway explorer
